Targeting TRAF3IP2 inhibits angiogenesis in glioblastoma
Targeting TRAF3IP2 inhibits angiogenesis in glioblastoma. Amin Izadpanah, et al. Front Oncol. 2022;12:893820. PMC9421153, F5

Ingenuity pathway analysis (IPA) reveals that targeting TRAF3IP2 coordinately inhibits multiple pro-angiogenic pathways. IPA reveals that targeting TRAF3IP2 coordinately inhibits multiple pro-angiogenic pathways. Gene expression analysis revealed a differentially expressed gene list between the U87TRAF3IP2KD and U87control shRNA cells. IPA® canonical pathway analysis and molecular network analysis revealed HIF-1α signaling, tumor microenvironment signaling, and neuroinflammation pathways as top regulated pathways.

Candidate Homo sapiens genes, from OCR of the figure and alias matching: IL6, IL6R, IL1B, FGF2, EGF, EGFR, PGF, VEGFA, TEK, MTOR
Candidate Mus musculus genes, from OCR of the figure and alias matching: Il6, Il1b, Fgf2, Egf, Egfr, Pgf, Vegfa, Tek, Mtor
